Automatic matches of the figure's words to Homo sapiens gene names (unchecked): CDC37, PCK2, RBL2, NR4A1, RAF1, AKT2, MDM2, MCL1, MAP2K1, PTEN, MTOR, YWHAB, TSC2, RPS6, EIF4B, PDK1, CCND1, MYC

Caption: Analysis of the PI3K/AKT signaling pathway based on the KEGG database. (A) PPI network analysis of 36 target genes involved in the PI3K/AKT signaling pathway in plenti-MRPL33-L-transfected cells and in (B) plenti-MRPL33-S-transfected cells. (C) Map of the PI3K/AKT signaling pathway with the 36 target genes based on the KEGG database. Red and blue represent the upregulation and downregulation of genes, respectively. The size of circle in (A) and (B) indicates significance based on P-value. The square and rounded square in (C) represent genes in plenti-MRPL33-L- and plenti-MRPL33-S-trans-fected cells, respectively. *P<0.05, **P<0.01 and ***P<0.001. PI3K, phosphoinositide 3-kinase; AKT, AKT serine/threonine kinase; KEGG, Kyoto Encyclopedia of Genes and Genomes; PPI, protein-protein interaction; MRPL33, mitochondrial ribosomal protein L33; L, long variant; S, short variant.
Paper: Isoforms S and L of MRPL33 from alternative splicing have isoform-specific roles in the chemoresponse to epirubicin in gastric cancer cells via the PI3K/AKT signaling pathway. Jie Li, et al. Int J Oncol. 2019 May;54(5):1591-1600. PMC6438423, F4
Pathway figure: Analysis of the PI3K/AKT signaling pathway based on the KEGG database
